iSbBS512_1146: Glycolysis/Gluconeogenesis
Organism: Shigella boydii CDC 3083-94
22 reactions and 31 genes.

1. Enolase, EC 4.2.1.11
   D-Glycerate 2-phosphate ⇌ H2O + Phosphoenolpyruvate  (cytosol)
   Genes: eno

2. Pyruvate kinase, EC 2.7.1.40
   ADP + H+ + Phosphoenolpyruvate → ATP + Pyruvate  (cytosol)
   Genes: pykA or pykF

3. Pyruvate dehydrogenase, EC 1.8.1.4, 1.2.1.51, 1.2.4.1, 2.3.1.12
   CoA + NAD+ + Pyruvate → Acetyl-CoA + CO2 + NADH  (cytosol)
   Genes: aceE and aceF and lpdA

4. Phosphoenolpyruvate synthase, EC 2.7.9.2
   ATP + H2O + Pyruvate → AMP + 2 H+ + Phosphoenolpyruvate + Phosphate  (cytosol)
   Genes: ppsA

5. Glucose-1-phosphatase, EC 3.1.3.10
   D-Glucose 1-phosphate + H2O → D-Glucose + Phosphate  (periplasm)
   Genes: agp

6. Phosphoglycerate mutase, EC 5.4.2.1, 5.4.2.11, 5.4.2.12
   D-Glycerate 2-phosphate ⇌ 3-Phospho-D-glycerate  (cytosol)
   Genes: gpmI or SbBS512_E4944 or gpmA

7. Phosphoglycerate kinase, EC 2.7.2.3
   3-Phospho-D-glycerate + ATP ⇌ 3-Phospho-D-glyceroyl phosphate + ADP  (cytosol)
   Genes: pgk

8. Glyceraldehyde-3-phosphate dehydrogenase, EC 1.2.1.12, 1.2.1.59
   Glyceraldehyde 3-phosphate + NAD+ + Phosphate ⇌ 3-Phospho-D-glyceroyl phosphate + H+ + NADH  (cytosol)
   Genes: gapA

9. Fructose 6-phosphate aldolase, EC 4.1.2
   D-Fructose 6-phosphate ⇌ Dihydroxyacetone + Glyceraldehyde 3-phosphate  (cytosol)
   Genes: fsaA or fsaB

10. Fructose-bisphosphate aldolase, EC 4.1.2.13
   D-Fructose 1,6-bisphosphate ⇌ Dihydroxyacetone phosphate + Glyceraldehyde 3-phosphate  (cytosol)
   Genes: fbaB or fbaA

11. Triose-phosphate isomerase, EC 5.3.1.1
   Dihydroxyacetone phosphate ⇌ Glyceraldehyde 3-phosphate  (cytosol)
   Genes: tpiA

12. Fructose-bisphosphatase, EC 3.1.3.11
   D-Fructose 1,6-bisphosphate + H2O → D-Fructose 6-phosphate + Phosphate  (cytosol)
   Genes: glpX1 or fbp or yggF

13. Glucose-6-phosphate isomerase, EC 5.3.1.9
   D-Glucose 6-phosphate ⇌ D-Fructose 6-phosphate  (cytosol)
   Genes: pgi

14. Phosphofructokinase, EC 2.7.1.11
   ATP + D-Fructose 6-phosphate → ADP + D-Fructose 1,6-bisphosphate + H+  (cytosol)
   Genes: pfkA or pfkB

15. Glycogen phosphorylase, EC 2.4.1.1
   Branching glycogen + Phosphate → D-Glucose 1-phosphate  (cytosol)
   Genes: malP

16. Glucose-1-phosphate adenylyltransferase, EC 2.7.7.27
   ATP + D-Glucose 1-phosphate + H+ → ADPglucose + Diphosphate  (cytosol)
   Genes: glgC

17. Glycogen synthase (ADPGlc), EC 2.4.1.21
   ADPglucose → ADP + Glycogen + H+  (cytosol)
   Genes: glgA

18. 1,4-alpha-glucan branching enzyme (glycogen -> bglycogen), EC 2.4.1.18
   Glycogen → Branching glycogen  (cytosol)
   Genes: glgB

19. Glycogen debranching enzyme (bglycogen -> glycogen), EC 2.4.1.18
   Branching glycogen → Glycogen  (cytosol)
   Genes: glgX

20. Glycogen phosphorylase
   Glycogen + Phosphate → D-Glucose 1-phosphate  (cytosol)
   Genes: malP

21. Glucose-6-phosphate phosphatase, EC 3.1.3.9, 3.1.3.58
   D-Glucose 6-phosphate + H2O → D-Glucose + Phosphate  (cytosol)
   Genes: supH

22. Hexokinase (D-glucose:ATP), EC 2.7.1.1, 2.7.1.2
   ATP + D-Glucose → ADP + D-Glucose 6-phosphate + H+  (cytosol)
   Genes: glk

Genes: eno, fsaA, fsaB, fbaB, fbaA, glpX1, fbp, yggF, agp, malP, supH, glgA, glgX, glgC, gapA, glgB, glk, pgi, pgk, gpmI, SbBS512_E4944, gpmA, aceE, aceF, lpdA, pfkA, pfkB, ppsA, pykA, pykF, tpiA